Pathway figure: netboxr: Automated discovery of biological process modules by network analysis in R
Paper: netboxr: Automated discovery of biological process modules by network analysis in R. Eric Minwei Liu, et al. PLoS One. 2020;15(11):e0234669. PMC7605689, Fig 2
Text mining of the figure suggests these Homo sapiens genes: CDKN2A, CCT2, TAF1, CDKN2B, CCT6A, CDK4, MDM2, MDM4, CDKN2C, PTPRD, CCND2, TBP, HSPA1A, SNAPC3, PTPRE, RB1, NUP107, BNC2, NUP50, KLF6, SNRPE, EPHA3, PIM1, AVIL, AGAP2, PTEN, DCTN2, PTPRB, TEK, CRK, PIK3CA, KDR, DOCK1, PIK3R1, MPDZ, GAB1, FRS2, KIT, STAC3, A2M, PTPN11, LYZ, EGFR, CBL, SPRY2, JAK2, PIK3C2B, PPARA, ERBB2, IFNG, HLA-DRA, IFNAR1, IFNW1, SH3GL2, CNTN2, FGF23, IFNB1, NCAM1, IFNA1, IFNA2

Caption: The new NetBox algorithm implementation in R uses the igraph library to speed up module detection and visualization. Using mutations, and copy number alteration data from TCGA (Cerami et al., 2010), netboxr identified 10 pathway modules. Modules are functionally annotated with a brief description of the module genes using the clusterProfiler Bioconductor package (). For more detailed understanding users should also inspect the function of the genes contained in the modules. In this glioblastoma example, the largest module (M1, light orange background) contains genes related to the PIK3 pathway and functions related to AKT signaling (also known as “PKB signaling” in the GO Gene Ontology). The second-largest module (light blue background) contains genes related to the TP53 and cell cycle pathways. These algorithmically inferred two main modules are consistent with the intuitively inferred signaling pathways in the original TCGA publication [].
